MNXR104170: N-acetylglucosamine-3-sulfatase, lysosomal

Reaction: Heparan sulfate, degradation product 23 (MNXM11768) + H2O (WATER) = Heparan sulfate, degradation product 24 (MNXM11769) + sulfate (MNXM58)
Not balanced or not checked.
Compounds:
- Heparan sulfate, degradation product 23 (MNXM11768; biggM:hs_deg23)
- H2O (WATER; mnx:WATER), H2O, charge 0, SMILES [H]O[H]
- Heparan sulfate, degradation product 24 (MNXM11769; biggM:hs_deg24)
- sulfate (MNXM58; chebi:16189), O4S, charge -2, SMILES O=S(=O)([O-])[O-]

The same reaction in each source database:
- BiGG S3TASE3ly (N-acetylglucosamine-3-sulfatase, lysosomal): H+ + Heparan sulfate, degradation product 24 + Sulfate = H2O H2O + Heparan sulfate, degradation product 23
